Enzyme: N,N'-diacetylchitobiose phosphorylase
EC 2.4.1.280
Class: Transferases > Glycosyltransferases > Hexosyltransferases
Systematic name: N,N'-diacetylchitobiose:phosphate N-acetyl-D-glucosaminyltransferase
Also called: chbP (gene name)

## Reaction
N,N'-diacetylchitobiose + phosphate = N-acetyl-D-glucosamine + N-acetyl-alpha-D-glucosamine 1-phosphate

## Reactions in KEGG
Chitobiose + Orthophosphate <=> N-Acetyl-D-glucosamine + N-Acetyl-alpha-D-glucosamine 1-phosphate (R09942)

## Substrates
N,N'-diacetylchitobiose; phosphate

## Products
N-acetyl-D-glucosamine; N-acetyl-alpha-D-glucosamine 1-phosphate

## Pathways
Amino sugar and nucleotide sugar metabolism (map00520)
Metabolic pathways (map01100)

## Comment
The enzyme is specific for N,N'-diacetylchitobiose and does not phosphorylate other N-acetylchitooligosaccharides, cellobiose, trehalose, lactose, maltose or sucrose.

## Orthologs
N,N'-diacetylchitobiose phosphorylase (chbP, K18675)

## History
EC 2.4.1.280 created 2012

## References
Park JK et al. Chitin catabolism in the marine bacterium Vibrio furnissii. Identification, molecular cloning, and characterization of A N, N'-diacetylchitobiose phosphorylase. J Biol Chem 275:33077-83 (2000) PMID:10913116
Honda Y et al. Reaction mechanism of chitobiose phosphorylase from Vibrio proteolyticus: identification of family 36 glycosyltransferase in Vibrio. Biochem J 377:225-32 (2004) PMID:13678418
Hidaka M et al. Chitobiose phosphorylase from Vibrio proteolyticus, a member of glycosyl transferase family 36, has a clan GH-L-like (alpha/alpha)(6) barrel fold. Structure 12:937-47 (2004) PMID:15274915
